Organism: Homo sapiens
Source: DIANA-TarBase

Experimentally supported targets (87):
NUMB SERPINB7 OAS2 CELF1 VAPB TNFRSF11B ZNF281 SRRM2 EIF4G2 NUSAP1 SMG7 TULP4 TMEM117 YES1 IPO7 AKAP11 IGF1 NDUFB5 PRRX1 ZNF217 LTBP4 MSL3 CRKL CCND1 AKAP13
VPS26C OTUD4 TNFAIP3 NDUFAB1 COX4I1 ACTN4 EXOC8 ENTPD7 WAC UBE3C SBNO1 AP3M2 CLTC TPM4 ATP1A1 MTNAP1 TTL LRRFIP1 KPNA6 MTDH ZNF24 POLD3 PDCD1LG2 CHTF8 UTP14C
ZNF107 ITPRID2 BTG3 GNAI3 ANXA4 THUMPD3 CENPF LY6K DMXL1 UFL1 C5orf15 PSD3 ELL2 ARHGEF7 NUP188 ACACA ATXN1 SS18 ACTG1 PPM1A ACTR2 TWSG1 PTBP3 UBE3B MYLIP
ETS1 SEC61A1 PIM1 CTTNBP2NL FICD GRB10 RAP1A CREBRF TMF1 TMED4 RPRD2 WDR45B

microRNA: hsa-miR-219a-1-3p
